PTCH1: pathway-derived functional interactions
Reactome functional interaction network. Organism: Homo sapiens.

PTCH1 acts on [activation] STIL.
PTCH1 acts on [catalysis, shared input] RPS27A, UBA52, UBB, UBC.
PTCH1 acts on [catalysis] GLI3, SUFU.
PTCH1 is acted on by [activation, same complex, same reaction, shared input] SHH.
PTCH1 is functionally linked, without direction, to [activation, catalysis, inhibition, same complex, same reaction, shared input] SMO.
PTCH1 is functionally linked, without direction, to [same complex, same reaction, shared input] CDON, GAS1.
PTCH1 is functionally linked, without direction, to [same complex, same reaction] BOC.
PTCH1 is functionally linked, without direction, to [same complex, shared input] DHH, IHH, SMURF1, SMURF2.
PTCH1 is functionally linked, without direction, to [same reaction] ARRB1, ARRB2, GAS8, KIF3A.
PTCH1 is functionally linked, without direction, to [shared input] GPC3.